A biosynthetic gene cluster
Organism: Paraburkholderia rhizoxinica HKI 454 (NCBI taxon 882378)
Biosynthetic class: ribosomal, unmodified
Locus: FR687359.1, positions 1189563-1194136
Annotation: completeness unknown, quality questionable.

Genes, in cluster order
- RBRH_03778 (CBW74823.1; 599 aa, - strand): Multidrug resistance ABC transporter ATP-binding and permease protein. predicted role: transport
- RBRH_03777 (CBW74824.1; 580 aa, - strand). predicted role: biosynthetic; domains Asn_synthase
- RBRH_03776 (CBW74825.1; 276 aa, - strand). predicted role: biosynthetic; domains Lasso_Fused_RRE, PF13471
- RBRH_03775 (CBW74826.1; 50 aa, - strand)

References: PMID 23897438

This cluster makes burhizin (MIBiG BGC0000571).

Compounds
- burhizin